MNXR129738: creatine kinase

Reaction: Cidofovir monophosphate + N-phosphocreatine = Cidofovir diphosphate + creatine
Not balanced or not checked.
EC numbers: 2.7.3.2 (creatine kinase)

The same reaction in each source database:
- SABIO-RK 10461: Phosphocreatine + Cidofovir monophosphate = Creatine + Cidofovir diphosphate
